Data on one enzyme class from the literature (BRENDA)
Reaction: ecgonine methyl ester + NADP+ = ecgonone methyl ester + NADPH + H+

Jirschitzka, J.; Schmidt, G.W.; Reichelt, M.; Schneider, B.; Gershenzon, J.; D'Auria, J.C. Plant tropane alkaloid biosynthesis evolved independently in the Solanaceae and Erythroxylaceae (2012), Proc. Natl. Acad. Sci. USA, 109, 10304-10309.
Organisms: Erythroxylum coca
Natural substrates and products: methyl ecgonone + NADPH + H+ <=> methyl ecgonine + NADP+ (cocaine biosynthesis)
Substrates and products: 6-hydroxytropinone + NADPH + H+ <=> ? + NADP+ (reduction at 45% of the activity with methylecgonone); methyl ecgonone + NADH + H+ <=> methyl ecgonine + NAD+ (NADH can substitute for NADPH with 14% of the activity compared to NADPH); methyl ecgonone + NADPH + H+ <=> methyl ecgonine + NADP+; no reduction of 8-thiabicyclo[3.2.1]octan-3-one, cyclohexanone, cyclooctanone, N-methyl-4-piperidone; nortropinone + NADPH + H+ <=> ? + NADP+ (reduction at 6% of the activity with methylecgonone); tropinone + NADPH + H+ <=> pseudotropine + NADP+ (reduction at 36% of the activity with methylecgonone)
Cofactors: NADH (14% of the activity with NADPH); NADPH
Metals and ions: not activated by monovalent or divalent cations
Inhibitors (-): Co2+ (5 mM, inhibition by less than 30%); Cu2+ (5 mM, 8% residual activity); Fe2+ (5 mM, inhibition by less than 30%); methyl ecgonine; methyl ecgonone; NADP+; NADPH; Zn2+ (5 mM, 58% residual activity)
Ki: 0.001136 mM for methyl ecgonone (substrate inhibition, pH 6.8, temperature not specified in the publication); 0.00248 mM for NADPH (substrate inhibition, pH 6.8, temperature not specified in the publication); 0.002673 mM for methyl ecgonine (substrate inhibition, pH 6.8, temperature not specified in the publication); 0.506 mM for NADP+ (substrate inhibition, pH 6.8, temperature not specified in the publication)
KM: 0.0009 mM for NADPH (pH 6.8, temperature not specified in the publication); 0.0009 mM for NADP+ (pH 6.8, temperature not specified in the publication); 0.069 mM for methyl ecgonone (pH 6.8, temperature not specified in the publication); 0.151 mM for methyl ecgonine (pH 6.8, temperature not specified in the publication)
Specific activity: 0.0002669 µmol/min/mg (pH 6.8 temperature not specified in the publication)
Source tissue: flower (less than 20% of activity compared to young leaves); leaf (highest activity in young leaves); mesophyll (of young leaves); no activity in mature leaves or in roots; seed; stem (less than 20% of activity compared to young leaves)
Molecular weight: 36910 Da (calculated from the amino acid sequence)
pH optimum: 6.8 (reduction of methyl ecgonone); 9.8 (oxidation of methyl ecgonine)
Thermal stability: 25 °C (30 min, more than 30% loss of activity); 37 °C (30 min, more than 70% loss of activity); 50 °C (30 min, complete inactivation abvoe 50°C)
Cloning: expressed in Escherichia coli

Enzyme: EC 1.1.1.334: methylecgonone reductase.
Class: Oxidoreductases > Acting on the CH-OH group of donors > With NAD+ or NADP+ as acceptor
Synonyms: MecgoR
KEGG pathways: Biosynthesis of secondary metabolites; Tropane, piperidine and pyridine alkaloid biosynthesis
MetaCyc pathways: calystegine biosynthesis; cocaine biosynthesis; superpathway of hyoscyamine (atropine) and scopolamine biosynthesis; tropane alkaloids biosynthesis
Jirschitzka 2012, Protein: E7C196
Jirschitzka 2012, Names used: MecgoR